MNXR96906: L carnitine reversible transport

Reaction: (R)-carnitine [side 1] = (R)-carnitine [side 2]
Mass and charge balanced. Transport between compartments.

The same reaction in each source database:
- BiGG CRNt (L carnitine reversible transport): L-Carnitine [cytosol] = L-Carnitine [extracellular]
- BiGG CRNtex (L-carnitine transport via diffusion (extracellular to periplasm)): L-Carnitine [periplasm] = L-Carnitine [extracellular]
- BiGG CRNtim (L carnitine transport out of mitochondria via diffusion): L-Carnitine [cytosol] = L-Carnitine [mitochondrion]
- BiGG CRNtp (Carnitine transport into peroxsiome): L-Carnitine [peroxisome] = L-Carnitine [cytosol]
- BiGG EX_crn_e (L-Carnitine exchange): L-Carnitine [model boundary] = L-Carnitine [extracellular]
- BiGG r0002 (Active transport): L-Carnitine [endoplasmic reticulum] = L-Carnitine [cytosol]
- Rhea 34959: (R)-carnitine(in) = (R)-carnitine(out)
- ModelSEED rxn08265 (L-carnitine transport via diffusion (extracellular to periplasm); CRNtex; General amino acid permease AGP2; L-carnitine reversible transport; L-carnitine transport via diffusion; Transport of carnitine; carnitine transport into peroxsiome): Carnitine [inside] = Carnitine [outside]
- ModelSEED rxn09691 (General amino acid permease AGP2; AGP2; L-carnitine reversible transport; L-carnitine transport via diffusion; Transport of carnitine; carnitine transport into peroxsiome): Carnitine [outside] = Carnitine [inside]
- ModelSEED rxn09773 (Transport of carnitine, mitochondrial; General amino acid permease AGP2; L-carnitine reversible transport; L-carnitine transport via diffusion; Transport of carnitine; U124; carnitine transport into peroxsiome): Carnitine [outside] = Carnitine [inside]
- ModelSEED rxn09858 (carnitine transport into peroxsiome; CRNtp; General amino acid permease AGP2; L-carnitine reversible transport; L-carnitine transport via diffusion; Transport of carnitine): Carnitine [inside] = Carnitine [outside]
